Possible Homo sapiens genes, matched automatically to the figure's text: FKBP4, HP, PTGES

Caption: HSP90AA1 (also known as heat shock protein 90) and HSPA8 (also known as heat shock protein family A (Hsp70) member 8 or HSP70), highlighted in yellow, were mapped onto the HSP90 chaperone cycle for steroid hormone receptors (SHRs) pathway, sorted by false discovery rate (FDR) correction at p < 0.05 on the logarithmic scale (base 10) generated by the Reactome Pathway Browser (organism: Homo sapiens).
Paper: Orthosiphon stamineus Proteins Alleviate Hydrogen Peroxide Stress in SH-SY5Y Cells. Yin-Sir Chung, et al. Life (Basel). 2021 Jun;11(6):585. PMC8235403, F14
Pathway figure: Orthosiphon stamineus Proteins Alleviate Hydrogen Peroxide Stress in SH-SY5Y Cells
